Possible Homo sapiens genes, matched automatically to the figure's text: TGFBR1, TGFBR2, BDNF

Caption: Arketamine induces the expression of TGF-β1 in the microglia through unidentified mechanisms. Arketamine-induced TGF-β1 or TGF-β1 bind to its receptor TGF-β receptor 1/2 in the microglia. Subsequently, released BDNF binds to its receptor TrkB, resulting in MEK–ERK–CREB signaling pathway, leading to synaptogenesis and antidepressant actions. MEK: mitogen-activated protein kinase, ERK: extracellular signal-regulated kinase, CREB: cAMP response element binding protein.
Paper: Molecular mechanisms underlying the antidepressant actions of arketamine: beyond the NMDA receptor. Yan Wei, et al. Mol Psychiatry. 2022;27(1):559-573. PMC8960399, F2
Pathway figure: Proposed signaling pathways underlying the antidepressant-like actions of arketamine and TGFB1
